Relations of Homo sapiens 2-methoxy-17beta-estradiol in Recon X, through Pathway Commons
These relations were computed from reaction records, so a cited paper may support only one of the underlying steps.

2-methoxy-17beta-estradiol is produced from 2-hydroxy-17beta-estradiol [PMID 11559542]; S-adenosyl-L-methionine [PMID 11559542].
2-methoxy-17beta-estradiol is used to produce 2-hydroxy-17beta-estradiol [PMID 11559542]; S-adenosyl-L-methionine [PMID 11559542].
2-methoxy-17beta-estradiol reacts with S-adenosyl-L-homocysteine [PMID 11559542].